Pathway figure: Novel Nongenomic Signaling of Thyroid Hormone Receptors in Thyroid Carcinogenesis
Paper: Novel Nongenomic Signaling of Thyroid Hormone Receptors in Thyroid Carcinogenesis. Celine J Guigon, et al. Mol Cell Endocrinol. ;308(1-2):63-69. PMC2744088, F3
Automatic matches of the figure's words to Homo sapiens gene names (unchecked): CTNNB1, NCOA3, PTTG1

Caption: A) A proposed molecular model for the accumulation of PTTG protein in the thyroid cancer of TRβPV/PV mice(a) The direct interaction of TRβ with SRC-3 induced by the binding of T3 induces the formation of TRβ/PTTG/SRC3/PA28γ complexes that activate the degradation of PTTG and lead to timely separation of sister chromatids at anaphase. (b) TRβPV physically interacts with PTTG but as it does not bind T3, it does not interact with SRC-3/PA28γ to activate PTTG degradation. The absence of degradation leads to PTTG accumulation and inhibition of mitotic progression ().B) A proposed molecular model for the accumulation of β-catenin in the thyroid cancer of TRβPV/PV mice. (a) The physical interaction of TRβ with β-catenin is weakened by T3 binding and favors the degradation of β-catenin by proteasomal pathways. (b) TRβPV strongly interacts with β-catenin and the loss of its T3 binding activity inhibits the release of β-catenin from TRβPV/β-catenin complexes in the presence of T3, thereby preventing β-catenin degradation. The absence of β-catenin degradation leads to β-catenin accumulation and constitutive activation of its oncogenic signaling ().
